Ortholog: glycosyl transferase, family 25
KEGG ortholog K07270

[Functional classification]
  KEGG Orthology (KO) > Not Included in Pathway or Brite > Unclassified: metabolism > Glycan metabolism

[Cross-references]
  COG: COG3306
  CAZy: GT25
